MNXR193637: reaction in the MetaNetX namespace

Reaction: CMP + alpha-Neu5Ac-(2->3)-beta-D-Glc-(1->3)-alpha-D-GalNAc-PP-Und + H(+) = CMP-N-acetyl-beta-neuraminate + beta-D-Glc-(1->3)-alpha-D-GalNAc-PP-Und
Mass and charge balanced.
EC numbers: 2.4.1

The same reaction in each source database:
- MetaCyc RXN-22077: CMP-N-acetyl-beta-neuraminate + beta-D-Glc-(1->3)-alpha-D-GalNAc-PP-Und => CMP + alpha-Neu5Ac-(2->3)-beta-D-Glc-(1->3)-alpha-D-GalNAc-PP-Und + H+
